MNXR114103: L-arabinose:NADP+ 1-oxidoreductase

Reaction: L-arabinose (MNXM1369602) + NADP(+) (MNXM5) = L-arabinono-1,4-lactone (MNXM1674) + H(+) (MNXM1) + NADPH (MNXM738702)
Mass and charge balanced.
Compounds:
- L-arabinose (MNXM1369602; chebi:17535), C5H10O5, charge 0, SMILES OC1OC[C@H](O)[C@H](O)[C@H]1O
- NADP(+) (MNXM5; chebi:58349), C21H25N7O17P3, charge -3, SMILES NC(=O)C1=CC=C[N+]([C@@H]2O[C@H](COP(=O)([O-])OP(=O)([O-])OC[C@H]3O[C@@H](N4C=NC5=C4N=CN=C5N)[C@H](OP(=O)([O-])[O-])[C@@H]3O)[C@@H](O)[C@H]2O)=C1
- L-arabinono-1,4-lactone (MNXM1674; chebi:17100), C5H8O5, charge 0, SMILES O=C1O[C@@H](CO)[C@H](O)[C@H]1O
- H(+) (MNXM1; mnx:PROTON), H, charge 1, SMILES [H+]
- NADPH (MNXM738702; chebi:57783), C21H26N7O17P3, charge -4, SMILES NC(=O)C1=CN([C@@H]2O[C@H](COP(=O)([O-])OP(=O)([O-])OC[C@H]3O[C@@H](N4C=NC5=C4N=CN=C5N)[C@H](OP(=O)([O-])[O-])[C@@H]3O)[C@@H](O)[C@H]2O)C=CC1
EC numbers: 1.1.1.376 (L-arabinose 1-dehydrogenase [NAD(P)(+)])

The same reaction in each source database:
- KEGG R10787 (L-arabinose:NADP+ 1-oxidoreductase): L-Arabinose + NADP+ <=> L-Arabinono-1,4-lactone + NADPH + H+
